# Picobirnaviridae RNA-dependent RNA polymerase
KEGG ortholog K26265
Symbol: S2
EC: 2.7.7.48

[Functional classification]
  KEGG Orthology (KO) > Brite Hierarchies > Viral protein families > Viral proteins
  Enzymes > 2. Transferases > 2.7  Transferring phosphorus-containing groups > 2.7.7  Nucleotidyltransferases > 2.7.7.48  RNA-directed RNA polymerase
  Viral proteins > dsRNA viruses > Picobirnaviridae

[Cross-references]
  GO: 0003968

[References]
  Wakuda M et al. Complete nucleotide sequences of two RNA segments of human picobirnavirus. J Virol Methods 126:165-9 (2005) doi:10.1016/j.jviromet.2005.02.010
